PA700 complex
Homo sapiens, CORUM

The proteasome is an essential component of the ATP-dependent proteolytic pathway in eukaryotic cells and is responsible for the degradation of most cellular proteins (for reviews see PMID:8811196 and PMID:10872471). It contains a barrel-shaped proteolytic core complex (the 20S proteasome), and is capped at one or both ends by regulatory complexes like the 19S complex (PMID:11812135), modulator (PMID:8621709), PA28 (PMID:9325261) and PA28gamma (PMID:9325261). Interferon-gamma (IFN-gamma) alters the peptide-degrading specificity of proteasomes and produces an immunoproteasome responsible for accelerated processing of nonself endogenous antigens by inducing the replacement of subunits Psmb5, Psmb6 and Psmb7 by Psmb8, Psmb9 and Psmb10, respectively.

Synonyms: 19S complex
Functions: protein binding; peptidase activator activity; proteasome-mediated ubiquitin-dependent protein catabolic process
Purification: molecular sieving; ion exchange chromatography
Reference: PMID 9148964

Subunits (20):
- PSMD13 (proteasome 26S subunit, non-ATPase 13): 26S proteasome non-ATPase regulatory subunit 13
- PSMD5 (proteasome 26S subunit, non-ATPase 5): 26S proteasome non-ATPase regulatory subunit 5
- PSMD1 (proteasome 26S subunit, non-ATPase 1): 26S proteasome non-ATPase regulatory subunit 1
- PSMD11 (proteasome 26S subunit, non-ATPase 11): 26S proteasome non-ATPase regulatory subunit 11
- PSMC6 (proteasome 26S subunit, ATPase 6): 26S proteasome regulatory subunit 10B
- PSMD9 (proteasome 26S subunit, non-ATPase 9): 26S proteasome non-ATPase regulatory subunit 9
- PSMC4 (proteasome 26S subunit, ATPase 4): 26S proteasome regulatory subunit 6B
- PSMD8 (proteasome 26S subunit, non-ATPase 8): 26S proteasome non-ATPase regulatory subunit 8
- PSMC5 (proteasome 26S subunit, ATPase 5): 26S proteasome regulatory subunit 8
- PSMD14 (proteasome 26S subunit, non-ATPase 14): 26S proteasome non-ATPase regulatory subunit 14
- PSMD10 (proteasome 26S subunit, non-ATPase 10): 26S proteasome non-ATPase regulatory subunit 10
- PSMD4 (proteasome 26S subunit ubiquitin receptor, non-ATPase 4): 26S proteasome non-ATPase regulatory subunit 4
- PSMC2 (proteasome 26S subunit, ATPase 2): 26S proteasome regulatory subunit 7
- PSMD12 (proteasome 26S subunit, non-ATPase 12): 26S proteasome non-ATPase regulatory subunit 12
- PSMD6 (proteasome 26S subunit, non-ATPase 6): 26S proteasome non-ATPase regulatory subunit 6
- PSMC1 (proteasome 26S subunit, ATPase 1): 26S proteasome regulatory subunit 4
- PSMD2 (proteasome 26S subunit ubiquitin receptor, non-ATPase 2): 26S proteasome non-ATPase regulatory subunit 2
- PSMD3 (proteasome 26S subunit, non-ATPase 3): 26S proteasome non-ATPase regulatory subunit 3
- PSMC3 (proteasome 26S subunit, ATPase 3): 26S proteasome regulatory subunit 6A
- PSMD7 (proteasome 26S subunit, non-ATPase 7): 26S proteasome non-ATPase regulatory subunit 7
